Transport aa in an unnamed organism
Subsystem of plata_orig_xml (BioModels MODEL2408040005), a genome-scale metabolic model of an unnamed organism. It holds 32 reactions and 6 genes.

- L_Alanine [extracellular] + H [extracellular] <-> L_Alanine [cytoplasm] + H [cytoplasm]. L alanine reversible transport via proton symport, encoded by (PFF1430c) or (PFL0420w) or (PFL1515c) or (PFB0435c) or (PFE0775c) or (PF11_0334).
- L_Alanine [extracellular] + L_Glutamine [cytoplasm] <-> L_Alanine [cytoplasm] + L_Glutamine [extracellular]. L-alanine/glutamine reversible exchange, encoded by (PFF1430c) or (PFL0420w) or (PFL1515c) or (PFB0435c) or (PFE0775c) or (PF11_0334).
- L_Alanine [extracellular] + Glycine [cytoplasm] <-> L_Alanine [cytoplasm] + Glycine [extracellular]. L-alanine/glycine reversible exchange, encoded by (PFF1430c) or (PFL0420w) or (PFL1515c) or (PFB0435c) or (PFE0775c) or (PF11_0334).
- L_Cysteine [cytoplasm] + Glycine [extracellular] <-> L_Cysteine [extracellular] + Glycine [cytoplasm]. CYSGLYexR, encoded by (PFF1430c) or (PFL0420w) or (PFL1515c) or (PFB0435c) or (PFE0775c) or (PF11_0334).
- L_Cysteine [extracellular] + L_Glutamine [cytoplasm] <-> L_Cysteine [cytoplasm] + L_Glutamine [extracellular]. L-cysteine/L-glutamine reversible exchanger, encoded by (PFF1430c) or (PFL0420w) or (PFL1515c) or (PFB0435c) or (PFE0775c) or (PF11_0334).
- L_Cysteine [extracellular] + H [extracellular] <-> L_Cysteine [cytoplasm] + H [cytoplasm]. L cysteine reversible transport via proton symport, encoded by (PFF1430c) or (PFL0420w) or (PFL1515c) or (PFB0435c) or (PFE0775c) or (PF11_0334).
- L_Glutamine [extracellular] + H [extracellular] <-> L_Glutamine [cytoplasm] + H [cytoplasm]. L glutamine reversible transport via proton symport, encoded by (PFF1430c) or (PFL0420w) or (PFL1515c) or (PFB0435c) or (PFE0775c) or (PF11_0334).
- L_Glutamine [cytoplasm] + L_Serine [extracellular] <-> L_Glutamine [extracellular] + L_Serine [cytoplasm]. L-Serine/Glutamine reversible exchange, encoded by (PFF1430c) or (PFL0420w) or (PFL1515c) or (PFB0435c) or (PFE0775c) or (PF11_0334).
- L_Glutamine [cytoplasm] + L_Threonine [extracellular] <-> L_Glutamine [extracellular] + L_Threonine [cytoplasm]. L-threonine/glycine reversible exchange, encoded by (PFF1430c) or (PFL0420w) or (PFL1515c) or (PFB0435c) or (PFE0775c) or (PF11_0334).
- Glycine [cytoplasm] + L_Threonine [extracellular] <-> Glycine [extracellular] + L_Threonine [cytoplasm]. L-threonine/glycine reversible exchange, encoded by (PFF1430c) or (PFL0420w) or (PFL1515c) or (PFB0435c) or (PFE0775c) or (PF11_0334).
- Glycine [extracellular] + H [extracellular] <-> Glycine [cytoplasm] + H [cytoplasm]. Glycine reversible transport via proton symport, encoded by (PFF1430c) or (PFL0420w) or (PFL1515c) or (PFB0435c) or (PFE0775c) or (PF11_0334).
- Glycine [cytoplasm] + L_Serine [extracellular] <-> Glycine [extracellular] + L_Serine [cytoplasm]. L-Serine/Glycine reversible exchange, encoded by (PFF1430c) or (PFL0420w) or (PFL1515c) or (PFB0435c) or (PFE0775c) or (PF11_0334).
- L-Cystine [extracellular] + L_Serine [cytoplasm] -> L-Cystine [cytoplasm] + L_Serine [extracellular]. L-cystine/glycine exchanger (cystine in), encoded by (PFF1430c) or (PFL0420w) or (PFL1515c) or (PFB0435c) or (PFE0775c) or (PF11_0334).
- H [extracellular] + L_Serine [extracellular] <-> H [cytoplasm] + L_Serine [cytoplasm]. L serine reversible transport via proton symport, encoded by (PFF1430c) or (PFL0420w) or (PFL1515c) or (PFB0435c) or (PFE0775c) or (PF11_0334).
- H [extracellular] + L_Threonine [extracellular] <-> H [cytoplasm] + L_Threonine [cytoplasm]. L threonine reversible transport via proton symport, encoded by (PFF1430c) or (PFL0420w) or (PFL1515c) or (PFB0435c) or (PFE0775c) or (PF11_0334).
- S Adenosyl L methionine [extracellular] + H [extracellular] -> S Adenosyl L methionine [cytoplasm] + H [cytoplasm]. S adenosyl L methionine transport in via proton symport, encoded by (PFF1430c) or (PFL0420w) or (PFL1515c) or (PFB0435c) or (PFE0775c) or (PF11_0334).
- L_Arginine [extracellular] + H [extracellular] <-> L_Arginine [cytoplasm] + H [cytoplasm]. L arganine reversible transport via proton symport, encoded by (PFF1430c) or (PFL0420w) or (PFL1515c) or (PFB0435c) or (PFE0775c) or (PF11_0334).
- L_Asparagine [extracellular] + H [extracellular] <-> L_Asparagine [cytoplasm] + H [cytoplasm]. L asparagine reversible transport via proton symport, encoded by (PFF1430c) or (PFL0420w) or (PFL1515c) or (PFB0435c) or (PFE0775c) or (PF11_0334).
- L_Aspartate [extracellular] + H [extracellular] <-> L_Aspartate [cytoplasm] + H [cytoplasm]. L aspartate reversible transport via proton symport, encoded by (PFF1430c) or (PFL0420w) or (PFL1515c) or (PFB0435c) or (PFE0775c) or (PF11_0334).
- H [extracellular] + L_Histidine [extracellular] <-> H [cytoplasm] + L_Histidine [cytoplasm]. L histidine reversible transport via proton symport, encoded by (PFF1430c) or (PFL0420w) or (PFL1515c) or (PFB0435c) or (PFE0775c) or (PF11_0334).
- H [extracellular] + L_Methionine [extracellular] <-> H [cytoplasm] + L_Methionine [cytoplasm]. L methionine reversible transport via proton symport, encoded by (PFF1430c) or (PFL0420w) or (PFL1515c) or (PFB0435c) or (PFE0775c) or (PF11_0334).
- H [extracellular] + L_Phenylalanine [extracellular] <-> H [cytoplasm] + L_Phenylalanine [cytoplasm]. L phenylalanine reversible transport via proton symport, encoded by (PFF1430c) or (PFL0420w) or (PFL1515c) or (PFB0435c) or (PFE0775c) or (PF11_0334).
- H [extracellular] + L_Proline [extracellular] <-> H [cytoplasm] + L_Proline [cytoplasm]. L proline reversible transport via proton symport, encoded by (PFF1430c) or (PFL0420w) or (PFL1515c) or (PFB0435c) or (PFE0775c) or (PF11_0334).
- H [extracellular] + L_Tryptophan [extracellular] <-> H [cytoplasm] + L_Tryptophan [cytoplasm]. L tryptophan reversible transport via proton symport, encoded by (PFF1430c) or (PFL0420w) or (PFL1515c) or (PFB0435c) or (PFE0775c) or (PF11_0334).
- H [extracellular] + L_Tyrosine [extracellular] <-> H [cytoplasm] + L_Tyrosine [cytoplasm]. L tyrosine reversible transport via proton symport, encoded by (PFF1430c) or (PFL0420w) or (PFL1515c) or (PFB0435c) or (PFE0775c) or (PF11_0334).
- H [extracellular] + L_Valine [extracellular] <-> H [cytoplasm] + L_Valine [cytoplasm]. L valine reversible transport via proton symport, encoded by (PFF1430c) or (PFL0420w) or (PFL1515c) or (PFB0435c) or (PFE0775c) or (PF11_0334).
- L_Arginine [extracellular] + L_Lysine [cytoplasm] -> L_Arginine [cytoplasm] + L_Lysine [extracellular]. Arginine/Lysine exchanger (Arg in), encoded by (PFF1430c) or (PFL0420w) or (PFL1515c) or (PFB0435c) or (PFE0775c) or (PF11_0334).
- H [extracellular] + L_Lysine [extracellular] <-> H [cytoplasm] + L_Lysine [cytoplasm]. L lysine reversible transport via proton symport, encoded by (PFF1430c) or (PFL0420w) or (PFL1515c) or (PFB0435c) or (PFE0775c) or (PF11_0334).
- L-Cystine [extracellular] + L_Glutamate [cytoplasm] -> L-Cystine [cytoplasm] + L_Glutamate [extracellular]. L-cystine/L-glutamate exchanger, encoded by (PFF1430c) or (PFL0420w) or (PFL1515c) or (PFB0435c) or (PFE0775c) or (PF11_0334).
- L_Glutamate [extracellular] + H [extracellular] <-> L_Glutamate [cytoplasm] + H [cytoplasm]. L glutamate transport via proton symport  reversible, encoded by (PFF1430c) or (PFL0420w) or (PFL1515c) or (PFB0435c) or (PFE0775c) or (PF11_0334).
- H [extracellular] + L_Leucine [extracellular] <-> H [cytoplasm] + L_Leucine [cytoplasm]. L leucine reversible transport via proton symport, encoded by (PFF1430c) or (PFL0420w) or (PFL1515c) or (PFB0435c) or (PFE0775c) or (PF11_0334).
- L_Leucine [cytoplasm] + L_Methionine [extracellular] -> L_Leucine [extracellular] + L_Methionine [cytoplasm]. Methionine/Leucine exchange (Met in), encoded by (PFF1430c) or (PFL0420w) or (PFL1515c) or (PFB0435c) or (PFE0775c) or (PF11_0334).

Genes: PFF1430c, PFL0420w, PFL1515c, PFB0435c, PFE0775c, PF11_0334